Organism: Homo sapiens
Source: CORUM
Purification: coimmunoprecipitation
Reference: PMID 12809556

Subunits (3):
- PPP3CA (protein phosphatase 3 catalytic subunit alpha): Protein phosphatase 3 catalytic subunit alpha
- PPP3CB (protein phosphatase 3 catalytic subunit beta): Serine/threonine-protein phosphatase 2B catalytic subunit beta isoform
- RCAN1 (regulator of calcineurin 1): Calcipressin-1

Complex: PPP3CA-PPP3CB-RCAN1 complex
Functions: calcium-mediated signaling
